MNXR174404: RXN0-5051.c

Reaction: a proteinogenic amino acid (MNXM1075) + Peptides (MNXM588971) = General-Protein-Substrates (MNXM733325) + H2O (WATER)
Not balanced or not checked.
Compounds:
- a proteinogenic amino acid (MNXM1075; metacycM:Amino-Acids-20), C2H4NO2*, charge 0, SMILES [*][C@H]([NH3+])C(=O)[O-]
- Peptides (MNXM588971; seedM:cpd27839), *, charge 0, SMILES [*]
- General-Protein-Substrates (MNXM733325; seedM:cpd27149), C4H5N2O3*4, charge 1, SMILES [*][NH2+][C@@H]([*])C(=O)N[C@@H]([*])C(=O)O[*]
- H2O (WATER; mnx:WATER), H2O, charge 0, SMILES [H]O[H]
EC numbers: 3.4.11.-

The same reaction in each source database:
- ModelSEED rxn18028 (RXN0-5051.c): H2O + General-Protein-Substrates = Amino-Acids-20 + Peptides
